SIP4 (SGD:S000003625)
GO-CAM causal activity model. Organism: Saccharomyces cerevisiae S288C.

Annotated activities:
- SIP4 has DNA-binding transcription activator activity, RNA polymerase II-specific [PMID 14685767]
- SIP4 has RNA polymerase II cis-regulatory region sequence-specific DNA binding [PMID 9843506]
- SIP4 acts in positive regulation of transcription by RNA polymerase II (part of positive regulation of gluconeogenesis) [PMID 25123508]
- SIP4 acts in positive regulation of gluconeogenesis [PMID 9843506]
- SIP4 acts in negative regulation of invasive growth in response to glucose limitation [PMID 11095711]
- SIP4 has sequence-specific DNA binding [PMID 19111667]
- SIP4 has zinc ion binding [PMID 30358795]
Other statements:
- SIP4 (located in nucleus) [PMID 11331606]